EC 3.4.21.79: granzyme B (BRENDA) (part 3 of 5)
Reaction: preferential cleavage: -Asp-/- >> -Asn-/- > -Met-/-, -Ser-/-

Romero, V.; Fellows, E.; Jenne, D.E.; Andrade, F. Cleavage of La protein by granzyme H induces cytoplasmic translocation and interferes with La-mediated HCV-IRES translational activity (2009), Cell Death Differ., 16, 340-348.
Organisms: Homo sapiens
Substrates and products: La protein + H2O -> ? (La is cleaved by gzmB and gzmH. La is a direct target of gzmH during cytotoxic-mediated cell death. Cleavage of La by gzmH occurs at Phe-364 (P(1) site) and generates a COOH-terminal truncated form of La that loses nuclear localization and decreases hepatitis C virus-internal ribosome entry site-mediated translational activity)
Source tissue: natural killer cell (is constitutively expressed)
Application: ability of gzmH to cleave host proteins involved in essential viral functions provides a novel mechanism by which granzymes can mediate direct antiviral activities
Names used: Granzyme H; GzmB; GzmH

Nishimura, M.; Sato, H.; Okazaki, H.; Satake, M.; Tadokoro, K. Interleukin-10 containing normal human serum inhibits granzyme B release but not perforin release from alloreactive and EBV-specific T cell clones (2008), Cell. Immunol., 251, 31-36.
Organisms: Homo sapiens
Inhibitors (-): interleukin-10 (granzyme B release from both alloreactive cytotoxic T cell clones and an Epstein-Barr virus-specific cytotoxic T cell clone is inhibited in the presence of interleukin-10 serum)
Source tissue: B-lymphoblastoid cell line (Epstein-Barr virus-transformed autologous B lymphoblastoid cell line); peripheral blood mononuclear cell (alloreactive cytotoxic T cell clones)

Kondo, H.; Hojo, Y.; Tsuru, R.; Nishimura, Y.; Shimizu, H.; Takahashi, N.; Hirose, M.; Ikemoto, T.; Ohya, K.; Katsuki, T.; Yashiro, T.; Shimada, K. Elevation of plasma granzyme B levels after acute myocardial infarction (2009), Circ. J., 73, 503-507.
Organisms: Homo sapiens
Activators (+): plasma level of granzyme B increases significantly by day 14, with a peak at day 7 after onset of acute myocardial infarction. Significant positive correlation between the plasma granzyme B level on day 14 and the increase in left ventricular end-diastolic volume index over 6 months after acute myocardial infarction
Source tissue: peripheral blood; plasma
Application: medicine (plasma granzyme B level on day 14 is a significant predicting factor for left ventricular remodeling after acute myocardial infarction)

Takahashi, Y.; Mine, J.; Kubota, Y.; Yamazaki, E.; Fujiwara, T. A substantial number of Rasmussen syndrome patients have increased IgG, CD4(+) T cells, TNFalpha, and granzyme B in CSF (2009), Epilepsia, 50, 1419-1431.
Organisms: Homo sapiens
Activators (+): granzyme B level is elevated in the early stage of Rasmussen syndrome around the onset of epilepsy and remains slightly elevated even in the progressed stage, and declines within a few months to more or less constant levels
Inhibitors (-): no significant difference of granzyme B between patients without immunologic treatment and patients after introduction of immunologic treatment, this may be attributed to the variety of clinical stage at the introduction of immunologic treatment and the variety of immunologic treatment
Source tissue: cerebrospinal fluid; CD8+ T cell, granzyme B-secreting cell
Application: medicine (granzyme B level may contribute to a diagnosis of immune-mediated epilepsy including Rasmussen syndrome)
Names used: GrB

Prakash, M.D.; Bird, C.H.; Bird, P.I. Active and zymogen forms of granzyme B are constitutively released from cytotoxic lymphocytes in the absence of target cell engagement (2009), Immunol. Cell Biol., 87, 249-254.
Organisms: Homo sapiens
Activators (+): an extracellular activator of granzyme B may exist
Inhibitors (-): (2S,5S)-N-((1H-1,2,3-triazol-4-yl)methyl)-5-((3S,4S)-3-(2-(benzo[b]thiophen-3-yl)acetamido)-4-methyl-2-oxohexylamino)-4-oxo-1,2,4,5,6,7-hexahydroazepino[3,2,1-hi]indole-2-carboxamide (specific granzyme B inhibitor); PI-9 (granzyme B forms a specific SDS-stable complex with its cognate inhibitor, PI-9)
Source tissue: cytotoxic T-lymphocyte cell line (a proportion of granzyme B is constitutively secreted by cytotoxic T lymphocytes in the absence of target cell engagement. Cytotoxic T lymphocyte primarily secrete inactive granzyme B zymogen, bypassing the granules. They produce less granzyme B than natural killer cells, but secrete much more (58%) than they store); granzyme B is not detectable in K562 cell-conditioned medium; natural killer cell (a proportion of granzyme B is constitutively secreted by natural killer cells in the absence of target cell engagement. The protease is primarily released in an active form through secretory granules except in YT cells that mainly release inactive granzyme B zymogen. A-NK and NK92 cells secrete a comparatively small proportion of their granzyme B (ca. 10 and 0.3% of the total per hour, respectively), whereas YT cells release about 29%)
Application: medicine (the release of granzyme B through two routes from unconjugated cytotoxic lymphocytes suggests that it functions outside the cell and may contribute to pathology in cases of immune dysregulation, such as familial hemophagocytic lymphohistiocytosis)
Names used: GrB

Bratke, K.; Goettsching, H.; Kuepper, M.; Geyer, S.; Luttmann, W.; Virchow, J.C. Interleukin-4 suppresses the cytotoxic potential of in vitro generated, adaptive regulatory CD4(+) T cells by down-regulation of granzyme B (2008), Immunology, 127, 338-344.
Organisms: Homo sapiens
Activators (+): activation of CD4+ T cells with anti-CD3 and anti-CD28 or anti-CD46 induces granzyme B expression in all cells. Granzyme B expression in anti-CD3/anti-CD46 activated CD4+ T cells is much higher than granzyme B expression induced by usual activation (anti-CD3/anti-CD28)
Inhibitors (-): EGTA; interleukin-4 (significantly suppresses granzyme B synthesis. Interleukin-4-mediated suppression of granzyme B leads to impaired cytotoxicity of adaptive regulatory T cells against K562 target cells); z-AAD-chloromethylketone
Source tissue: CD4+ adaptive regulatory T cells generated by co-ligation of CD3 and CD46 express high amounts of granzyme B
Application: medicine (granzyme B may be the limiting factor in adaptive regulatory T cell-mediated K562 target cell killing)
Names used: GrB

Buzza, M.S.; Dyson, J.M.; Choi, H.; Gardiner, E.E.; Andrews, R.K.; Kaiserman, D.; Mitchell, C.A.; Berndt, M.C.; Dong, J.F.; Bird, P.I. Antihemostatic activity of human granzyme B mediated by cleavage of von Willebrand factor (2008), J. Biol. Chem., 283, 22498-22504.
Organisms: Homo sapiens
Substrates and products: Fibrinogen + H2O -> ? (granzyme B is unable to cleave soluble fibrinogen, granzyme B cleaves the matrix form at several sites); granzyme B has no effect on platelet adhesion and spreading on immobilized collagen. Granzyme B does not cleave glycocalicin (extracellular domain of GPIbalpha); von Willebrand factor + H2O -> ? (granzyme B delays ristocetin-induced platelet aggregation and inhibits platelet adhesion and spreading on immobilized von Willebrand factor under static conditions. In vitro, granzyme B cannot cleave the von Willebrand factor conformer in solution, but cleavage is induced when von Willebrand factor is artificially unfolded or presented as a matrix. Granzyme B cleaves von Willebrand factor with comparable efficiency to proteinase ADAMTS-13 and rapidly processes ultra-large von Willebrand factor multimers released from activated endothelial cells under physiological shear. Granzyme B cleaves the A1 and A3 domains of von Willebrand factor)
Activators (+): ristocetin does not increase granzyme B cleavage in the presence or absence of salt
Inhibitors (-): back salt progressively inhibits granzyme B-mediated von Willebrand factor cleavage
Variants: S183A (granzyme B active site mutant)
Application: medicine (extracellular granzyme B may help control localized coagulation during inflammation)
Names used: GrB

Araki, Y.; Fann, M.; Wersto, R.; Weng, N.P. Histone acetylation facilitates rapid and robust memory CD8 T cell response through differential expression of effector molecules (eomesodermin and its targets: perforin and granzyme B) (2008), J. Immunol., 180, 8102-8108.
Organisms: Homo sapiens
Activators (+): in vitro stimulation increases the mRNA levels of GZMB in both naive and memory cells. Activation-induced GZMB expression increases significantly faster and higher in memory cells than in naive cells for the first 24-32 h. At 72 h after stimulation, naive cells express higher levels of GZMB than do memory cells
Inhibitors (-): induced hypoacetylation in GZMB gene loci by a HAT inhibitor (curcumin) results in decreased expressions of GZMB in memory cells in response to in vitro stimulation
Source tissue: low levels of GZMB mRNA and no detectable levels of granzyme B protein in resting naive or memory CD8 T cells
Names used: GzmB

Chattopadhyay, P.K.; Betts, M.R.; Price, D.A.; Gostick, E.; Horton, H.; Roederer, M.; De Rosa, S.C. The cytolytic enzymes granyzme A, granzyme B, and perforin: expression patterns, cell distribution, and their relationship to cell maturity and bright CD57 expression (2009), J. Leukoc. Biol., 85, 88-97.
Organisms: Homo sapiens
Source tissue: alphabeta T cell and gammabeta T cell express gA, gB and perforin simultaneously; natural killer cell (natural killer cells expressing CD16, generally express gA, gB and perforin simultaneously); peripheral blood mononuclear cell (cells that do not express either granzyme (gA- or gB-) rarely express perforin and generally express little or no CD57. Granzyme B is never expressed without granzyme A. gA- gB- cells can only express low levels of perforin, as high perforin content requires expression of gA and gB. Less differentiated, naive T cells express no cytotoxic enzymes (gA- gB- Perf-), and nearly all highly differentiated effector T cells (which are largely terminally differentiated CD57 bright cells) express the three cytotoxic enzymes simultaneously. The majority of CMV-specific T cells express gA, gB, and perforin, whereas EBV-specific T cells mostly express gA but not gB and HIV-specific T cells express gA, gB but low levels of perforin)
Names used: gB

Casciola-Rosen, L.; Miagkov, A.; Nagaraju, K.; Askin, F.; Jacobson, L.; Rosen, A.; Drachman, D.B. Granzyme B: evidence for a role in the origin of myasthenia gravis (2008), J. Neuroimmunol., 201-202, 33-40.
Organisms: Homo sapiens
Substrates and products: acetylcholine receptor -> ? (granzyme B efficiently and specifically cleaves alpha and epsilon subunits of acetylcholine receptor, especially the epsilon subunit)
Localisation: cytoplasm (in thymus glands from myasthenia patients)
Source tissue: absent in K562 cells; peripheral blood mononuclear cell; thymus (granzyme B is present in thymus glands from myasthenia patients, but is absent in thymus from normal adult subjects)
Molecular weight: 32000 Da (immunoblotting)
Application: medicine (potential role for granzyme B in the process of initiation of myasthenia gravis)
Names used: GrB

Van Damme, P.; Maurer-Stroh, S.; Plasman, K.; Van Durme, J.; Colaert, N.; Timmerman, E.; De Bock, P.J.; Goethals, M.; Rousseau, F.; Schymkowitz, J.; Vandekerckhove, J.; Gevaert, K. Analysis of protein processing by N-terminal proteomics reveals novel species-specific substrate determinants of granzyme B orthologs (2009), Mol. Cell. Proteomics, 8, 258-272.
Organisms: Homo sapiens, Mus musculus
Substrates and products: 28 kDa heat- and acid-stable phosphoprotein + H2O -> ? [Homo sapiens]; 28-kDa heat- and acid-stable phosphoprotein + H2O -> ? [Mus musculus]; 3110082I17Rik protein + H2O -> ? [Mus musculus]; 40 S ribosomal protein S25 + H2O -> ? [Mus musculus]; 40 S ribosomal protein S4 + H2O -> ? (X isoform) [Mus musculus, Homo sapiens]; 60 S ribosomal protein L10 + H2O -> ? [Mus musculus, Homo sapiens]; 60 S ribosomal protein L3 + H2O -> ? [Mus musculus, Homo sapiens]; 60 S ribosomal protein L5 + H2O -> ? [Mus musculus, Homo sapiens]; acidic leucine-rich nuclear phosphoprotein 32 family member B + H2O -> ? [Mus musculus, Homo sapiens]; acidic leucine-rich nuclear phosphoprotein 32 family member E + H2O -> ? [Mus musculus, Homo sapiens]; actin-like protein 6A + H2O -> ? [Mus musculus, Homo sapiens]; anamorsin + H2O -> ? [Homo sapiens]; AQGVISADASNLDDFY + H2O -> AQGVISAD + ASNLDDFY [Homo sapiens]; AQGVISASASNLDDFY + H2O -> AQGVISAS + ASNLDDFY [Homo sapiens]; ARF GTPase-activating protein GIT2 + H2O -> ? [Homo sapiens]; BCL2/adenovirus E1B 19 kDa protein-interacting protein 2 + H2O -> ? (generated with similar efficiency by mouse and human recombinant granzyme B) [Homo sapiens]; BCL2/adenovirus E1B 19-kDa protein-interacting protein 2 + H2O -> ? (generated with similar efficiency by mouse and human recombinant granzyme B) [Mus musculus]; BID + H2O -> truncated BID + ? (efficient cleavage of mouse and human Bid by human granzyme B) [Homo sapiens]; cell division cycle 5-like protein + H2O -> ? [Mus musculus, Homo sapiens]; cell division cycle 5-related protein + H2O -> ? [Mus musculus, Homo sapiens]; chromodomain-helicase-DNA-binding protein 7 + H2O -> ? [Mus musculus, Homo sapiens]; dedicator of cytokinesis protein 2 + H2O -> ? [Homo sapiens]; double strand break repair protein MRE11A + H2O -> ? [Homo sapiens]; E3 SUMO-protein ligase RanBP2 + H2O -> ? [Mus musculus, Homo sapiens]; embryo heart cDNA + H2O -> ? [Mus musculus]; enhancer of mRNA-decapping protein 3 + H2O -> ? [Mus musculus, Homo sapiens]; eukaryotic translation initiation factor 2 subunit 2 + H2O -> ? [Mus musculus]; exportin-5 + H2O -> ? [Homo sapiens]; gamma-taxilin + H2O -> ? [Mus musculus, Homo sapiens]; GTP-binding protein 1 + H2O -> ? [Homo sapiens]; kinesin family member 21A + H2O -> ? [Mus musculus, Homo sapiens]; LEADKGKLEYD + H2O -> LEAD + KGKLEYD (is a far better substrate for mouse granzyme B as compared with human granzyme B) [Mus musculus, Homo sapiens]; MFLJ00057 protein + H2O -> ? [Homo sapiens]; microtubule-associated protein 4 + H2O -> ? [Mus musculus, Homo sapiens]; mediates cleavage at Asn36 (neo-N terminus: LALLEEIEAENR) in the mouse and at Asp37 (neo-N terminus: LALMEEMEAEHR) in the human DNA polymerase delta catalytic subunit [Homo sapiens]; no efficient cleavage of mouse and human Bid by mouse granzyme B [Mus musculus]; negative elongation factor E + H2O -> ? [Homo sapiens]; nipped-B-like protein + H2O -> ? [Mus musculus, Homo sapiens]; nuclease-sensitive element-binding protein 1 + H2O -> ? [Homo sapiens]; nucleolin + H2O -> ? [Mus musculus, Homo sapiens]; nucleosome assembly protein 1-like + H2O -> ? [Homo sapiens]; pallidin + H2O -> ? [Mus musculus, Homo sapiens]; peptidyl-prolyl cis-trans isomerase G + H2O -> ? [Mus musculus, Homo sapiens]; peptidyl-prolyl cis-trans isomerase-like 4 + H2O -> ? [Homo sapiens]; pericentriolar material 1 protein + H2O -> ? [Mus musculus]; polypyrimidine tract-binding protein + H2O -> ? (2times more efficiently cleaved by mouse versus human recombinant granzyme B) [Mus musculus, Homo sapiens]; probable rRNA-processing protein EBP2 + H2O -> ? [Mus musculus]; protein phosphatase 1G + H2O -> ? [Homo sapiens]; RNA-binding protein 28 + H2O -> ? [Mus musculus, Homo sapiens]; scaffold attachment factor B + H2O -> ? [Mus musculus]; serine/arginine-repetitive matrix protein 1 + H2O -> ? [Mus musculus]; serine/arginine-repetitive matrix protein 2 + H2O -> ? [Mus musculus, Homo sapiens]; serine/threonine protein kinase N1 + H2O -> ? [Mus musculus, Homo sapiens]
Substrates and products: serum deprivation-response protein + H2O -> ? [Homo sapiens]; splicing factor 3B subunit 1 + H2O -> ? [Mus musculus, Homo sapiens]; squamous cell carcinoma antigen recognized by T-cells 3 + H2O -> ? [Mus musculus, Homo sapiens]; T-complex protein 1 subunit alpha + H2O -> ? [Mus musculus, Homo sapiens]; testis-specific Y-encoded-like protein 2 + H2O -> ? [Homo sapiens]; transcription elongation factor A protein 1 + H2O -> ? [Homo sapiens]; U3 small nucleolar RNA-associated protein 18 homolog + H2O -> ? [Homo sapiens]; U4/U6.U5 tri-snRNP-associated protein 1 + H2O -> ? [Mus musculus]; ubiquitin C-terminal hydrolase 10 + H2O -> ? [Homo sapiens]; ubiquitin thioesterase OTUB1 + H2O -> ? [Mus musculus, Homo sapiens]; uncharacterized protein KIAA0859 + H2O -> ? [Mus musculus]
Inhibitors (-): guanidinium hydrochloride [Homo sapiens, Mus musculus]
Source tissue: natural killer cell [Homo sapiens]
Names used: GrB [Mus musculus, Homo sapiens]

Jahrsdoerfer, B.; Vollmer, A.; Blackwell, S.E.; Maier, J.; Sontheimer, K.; Beyer, T.; Mandel, B.; Lunov, O.; Tron, K.; Nienhaus, G.U.; Simmet, T.; Debatin, K.M.; Weiner, G.J.; Fabricius, D. Granzyme B produced by human plasmacytoid dendritic cells suppresses T-cell expansion (2010), Blood, 115, 1156-1165.
Organisms: Homo sapiens
Function: physiological function (Granzyme B produced by human plasmacytoid dendritic cells suppresses T-cell proliferation in a GrB-dependent, perforin-independent manner)
Expression: up-regulated (GrB expression in plasmacytoid dendritic cells is strictly regulated on a transcriptional level involving Janus kinase 1 (JAK1), signal transducer and activator of transcription 3 (STAT3), and STAT5. Interleukin-3 (IL-3), secreted by activated T cells, plays a central role for GrB induction)
Source tissue: plasmacytoid dendritic cell (elevated expression of granzyme B)
Temperature optimum: 37 °C (assay at)
Cloning: recombinantly expressed
Names used: granzyme B; GrB

Thiery, J.; Keefe, D.; Saffarian, S.; Martinvalet, D.; Walch, M.; Boucrot, E.; Kirchhausen, T.; Lieberman, J. Perforin activates clathrin- and dynamin-dependent endocytosis, which is required for plasma membrane repair and delivery of granzyme B for granzyme-mediated apoptosis (2010), Blood, 115, 1582-1593.
Organisms: Homo sapiens
Function: physiological function (it is investigated how human perforin enhances GzmB uptake in the cell: perforin activates clathrin- and Dyn-dependent endocytosis to remove perforin from the plasma membrane and enhance GzmB uptake. Both perforin and GzmB are endocytosed into giant endosomal antigen-1 endosomes that form after PFN treatment. When endocytosis is inhibited, sublytic perforin or strptolysin-O becomes lytic, causing necrosis. Consequently, inhibiting clathrin or Dyn pathways shifts the balance of target cell death by GzmB and perforin from apoptosis to necrosis)
Localisation: endosome (both perforin and GzmB are endocytosed into giant endosomal antigen-1 endosomes that form after perforin treatment)
Source tissue: HeLa cell
Names used: granzyme B; Gzm

Efimova, O.V.; Kelley, T.W. Induction of granzyme B expression in T-cell receptor/CD28-stimulated human regulatory T cells is suppressed by inhibitors of the PI3K-mTOR pathway (2009), BMC Immunol., 10, 59.
Organisms: Homo sapiens
Function: physiological function (TCR/CD28 mediated activation of the PI3K-mTOR pathway is important for granyzme B expression but not proliferation in regulatory T cells)
Expression: down-regulated (treatment of regulatory T cells (Tregs) with the mammalian target of rapamycin (mTOR) inhibitor, rapamycin or the PI3 kinase (PI3K) inhibitor LY294002 markedly suppresses granzyme B expression); up-regulated (regulatory T cells (Tregs) freshly isolated from the peripheral blood of normal adults lack granzyme B expression. Tregs subjected to prolonged TCR and CD28 triggering, in the presence of IL-2, express high levels of granzyme B but CD3 stimulation alone or IL-2 treatment alone fail to induce granzyme B)
Source tissue: regulatory T-lymphocyte (regulatory T cells (Tregs) freshly isolated from the peripheral blood of normal adults lack granzyme B expression. Tregs subjected to prolonged TCR and CD28 triggering, in the presence of IL-2, express high levels of granzyme B but CD3 stimulation alone or IL-2 treatment alone fail to induce granzyme B. Treatment of Tregs with the mammalian target of rapamycin (mTOR) inhibitor, rapamycin or the PI3 kinase (PI3K) inhibitor LY294002 markedly suppressed granzyme B expression)
Names used: granzyme B

Darrah, E.; Rosen, A. Granzyme B cleavage of autoantigens in autoimmunity (2010), Cell Death Differ., 17, 624-632.
Organisms: Homo sapiens
Substrates and products: acetylcholine receptor epsilon subunit + H2O -> ?; AHNAK + H2O -> ? (autoantigen cleaved by granzyme B, function of substrate: calcium signalling, associated disease: systemic lupus erythematosus); alanyl tRNA synthetase + H2O -> ? (autoantigen cleaved by granzyme B, function of substrate: translation, associated disease: myositis); alpha-fodrin + H2O -> ? (autoantigen cleaved by granzyme B, function of substrate: cytoskeletal protein, associated disease: Sjörgen's syndrome); beta-actin + H2O -> ? (GrB cleavage fragments of beta-actin are detected in medullary carcinoma of the breast tumor lysates, suggesting that CTL-mediated death of medullary carcinoma of the breast tumor cells and actin redistribution may have a function in the generation of autoimmunity to beta-actin); centromere protein B + H2O -> ? (autoantigen cleaved by granzyme B, function of substrate: mitosis, associated disease: Scleroderma); centromere protein C + H2O -> ? (autoantigen cleaved by granzyme B, function of substrate: mitosis, associated disease: Scleroderma); chromodomain helicase DNA binding 4 + H2O -> ? (autoantigen cleaved by granzyme B, function of substrate: gene expression, associated disease: myositis); DNA-PK catalytic subunit + H2O -> ? (autoantigen cleaved by granzyme B, function of substrate: DNA repair, associated disease: myositis); fibrillarin + H2O -> ? (autoantigen cleaved by granzyme B, function of substrate: rRNA processing, associated disease: Scleroderma); glutamate receptor subunit 3 + H2O -> ? (autoantigen cleaved by granzyme B, function of substrate: Glutamate receptor, associated disease: Rasmussen's encephalitis); hepatitis antigen lamin B + H2O -> ? (cleavage of autoimmune hepatitis antigen lamin B by GrA and B causes disruption of the nuclear lamina, by uncoupling lamin B from its nuclear localisation signal); histidyl tRNA synthetase + H2O -> ? (autoantigen cleaved by granzyme B, function of substrate: translation, associated disease: myositis); human endogenous retrovirus K-10 gag + H2O -> ? (autoantigen cleaved by granzyme B, function of substrate: endogenous retrovirus, associated disease: systemic lupus erythematosus); Ki-67 + H2O -> ? (autoantigen cleaved by granzyme B, function of substrate: proliferation, associated disease: myositis); Ku-70 + H2O -> ? (autoantigen cleaved by granzyme B, function of substrate: DNA repair, associated disease: myositis); La/SSB + H2O -> ? (the SS nuclear autoantigen La/SSB is a substrate for GrB); tetrapeptide substrate specificity of human GrB: In addition to the requirement for aspartic acid in the P1 position, P4 is specific for Ile, Val, and Leu, whereas P3 and P2 are able to accommodate a wider range of amino acids; the GrB cleavage sites defined within autoantigens reveal several features: first, all have Ile, Leu, or Val in P4 and are cleaved after the P1 aspartic acid. Second, amino acids in the P2 and P3 positions in autoantigens are almost universally favored by human GrB, but not tolerated by caspases (e.g. proline in P2); nuclear mitotic apparatus protein 1 + H2O -> ? (autoantigen cleaved by granzyme B, function of substrate: mitosis, associated disease: Sjörgen's syndrome); nucleolus organizing region 90 kDa (NOR-90/UBF) + H2O -> ? (autoantigen cleaved by granzyme B, function of substrate: transcription factor, associated disease: Scleroderma); nucleophosmin (B23) + H2O -> ? (autoantigen cleaved by granzyme B, function of substrate: rRNA processing, associated disease: Scleroderma); PMScl/EXOSC10 + H2O -> ? (autoantigen cleaved by granzyme B, function of substrate: mRNA degradation, associated disease: myositis/Scleroderma); poly(ADP)ribose polymerase 1 (PARP1) + H2O -> ? (autoantigen cleaved by granzyme B, function of substrate: ribosylation, associated disease: systemic lupus erythematosus); postmeiotic segregation 1 + H2O -> ? (autoantigen cleaved by granzyme B, function of substrate: DNA mismatch repair, associated disease: myositis); postmeiotic segregation 2 + H2O -> ? (autoantigen cleaved by granzyme B, function of substrate: DNA mismatch repair, associated disease: myositis)
Substrates and products: pyruvate dehydrogenase complex E2 (PDC-E2) + H2O -> ? (autoantigen cleaved by granzyme B, function of substrate: acetyl CoA synthesis, associated disease: primary biliary cirrhosis); RNA polymerase I + H2O -> ? (autoantigen cleaved by granzyme B, function of substrate: transcription, associated disease: Scleroderma); RNA polymerase II + H2O -> ? (autoantigen cleaved by granzyme B, function of substrate: transcription, associated disease: Scleroderma); signal recognition particle 72 kDa + H2O -> ? (autoantigen cleaved by granzyme B, function of substrate: translation, associated disease: myositis, systemic lupus erythematosus); topoisomerase 1 + H2O -> ? (autoantigen cleaved by granzyme B, function of substrate: transcription, associated disease: Scleroderma); U1 small nuclear ribonucleoprotein 70 kDa + H2O -> ? (autoantigen cleaved by granzyme B, function of substrate: RNA processing, associated disease: systemic lupus erythematosus, Scleroderma, myositis); ubiquitin fusion degradation 2 + H2O -> ? (autoantigen cleaved by granzyme B, function of substrate: ubiquitination, associated disease: Scleroderma)
Source tissue: medullary breast carcinoma cell (in medullary carcinoma of the breast (MCB), GrB-expressing cytotoxic T cells are found in large numbers, often nearby apoptotic tumor cells); serum (levels of GrB in the serum and synovial fluid of rheumatoid arthritis patients is strikingly associated with the severity of erosive joint disease); synovial tissue (levels of GrB in the serum and synovial fluid of rheumatoid arthritis patients is strikingly associated with the severity of erosive joint disease); thymus (granzyme B and its substrate acetylcholin receptor epsilon subunit are aberrantly expressed in thymus from patients with Myasthenia gravis)
Names used: granzyme B

Xie, D.; Hai, B.; Xie, X.; Liu, L.; Ayello, J.; Ma, X.; Zhang, J. Peripheral CD4+CD8+cells are the activated T cells expressed granzyme B (GrB), Foxp3, interleukin 17 (IL-17), at higher levels in Th1/Th2 cytokines (2009), Cell. Immunol., 259, 157-164.
Organisms: Homo sapiens
Source tissue: T-lymphocyte (peripheral CD4+CD8+ T cells express granzyme B)
Names used: granzyme B; GrB

Li, P.; Zheng, G.; Yang, Y.; Zhang, C.; Xiong, P.; Xu, Y.; Fang, M.; Tan, Z.; Zheng, F.; Gong, F. Granzyme B is recovered by natural killer cells via clathrin-dependent endocytosis (2010), Cell. Mol. Life Sci., 67, 3197-3208.
Organisms: Homo sapiens
Function: physiological function (granzyme B recoverey is closely correlated with clathriin-dependent endocytosis in NK-92 cells stimulated by target cells (primary porcine endothelial cells))
Source tissue: NK-92 cell
Names used: granzyme B

Grassi, M.; Capello, F.; Bertolino, L.; Seia, Z.; Pippione, M. Identification of granzyme B-expressing CD-8-positive T cells in lymphocytic inflammatory infiltrate in cutaneous lupus erythematosus and in dermatomyositis (2009), Clin. Exp. Dermatol., 34, 910-914.
Organisms: Homo sapiens
Function: physiological function (in patients with lupus erythematosus, a correlation between GrB+ lymphocyte and the presence of discoid lupus erythematosus form is found, but in dermatomyositis, GrB is poorly expressed)
Source tissue: skin
Application: medicine (granzyme B GrB labels a subpopulation of effector cells involved in ongoing cytotoxic action should be considered as a specific marker showing the extent of the direct local cytotoxic damage in patients with lupus erythematosus)
Names used: granzyme B

Hodge, S.; Hodge, G.; Ahern, J.; Liew, C.L.; Hopkins, P.; Chambers, D.C.; Reynolds, P.N.; Holmes, M. Increased levels of T cell granzyme b in bronchiolitis obliterans syndrome are not suppressed adequately by current immunosuppressive regimens (2009), Clin. Exp. Immunol., 158, 230-236.
Organisms: Homo sapiens
Function: physiological function (increased T cell granzyme b production may contribute to Bronchiolitis obliterans syndrome pathogenesis and is not curtailed by current immunosuppressants)
Expression: up-regulated (expression of granzyme B is higher in patients with Bronchiolitis obliterans syndrome than in patients with acute lung transplant rejection); up-regulated (in blood, bronchoalveolar lavage (BAL) and large airway brushing expression of granzyme B is significantly increased in lung transplant patients)
Source tissue: blood (granzyme B expression is increased in lung transplant patients); bronchoalveolar lavage (granzyme B expression is increased in lung transplant patients); large airway brushing: granzyme B expression is increased in lung transplant patients
Names used: granzyme B

Hagn, M.; Ebel, V.; Sontheimer, K.; Schwesinger, E.; Lunov, O.; Beyer, T.; Fabricius, D.; Barth, T.F.; Viardot, A.; Stilgenbauer, S.; Hepp, J.; Scharffetter-Kochanek, K.; Simmet, T.; Jahrsdoerfer, B. CD5(+) B cells from individuals with systemic lupus erythematosus express granzyme B (2010), Eur. J. Immunol., 40, 2060-2069.
Organisms: Homo sapiens
Expression: up-regulated (IL-21 directly induces GzmB expression and secretion by CD51 B cells)
Source tissue: B-lymphocyte (IL-21 and GzmB serum levels are highly correlated in subjects with systemic lupus erythematosus and freshly isolated CD51 systemic lupus erythematosus B cells constitutively express GzmB)
Names used: granzyme B; GzmB

Aguilo, J.I.; Anel, A.; Catalan, E.; Sebastian, A.; Acin-Perez, R.; Naval, J.; Wallich, R.; Simon, M.M.; Pardo, J. Granzyme B of cytotoxic T cells induces extramitochondrial reactive oxygen species production via caspase-dependent NADPH oxidase activation (2010), Immunol. Cell Biol., 88, 545-554.
Organisms: Mus musculus
Function: physiological function (gzmB-induced cell death is accompanied by a caspase-dependent pathway of extra-mitochondrial reactive oxygen species production, through activation of NADPH oxidase)
Source tissue: EL-4 cell
Names used: granzyme B

Kurschus, F.; Jenne, D. Delivery and therapeutic potential of human granzyme B (2010), Immunol. Rev., 235, 159-171.
Organisms: Homo sapiens, Mus musculus
Inhibitors (-): 100 kDa assembly protein (Ad5-100K) (no inhibition is seen in mouse or rat) [Homo sapiens]; cytokine response modifier A (CrmA) of poxyvirus (virally encoded serpin) [Homo sapiens]; proteinase inhibitor 9 (PI-9) [Homo sapiens]; serine protease inhibitor 6 (Spi6) [Mus musculus]
Source tissue: natural killer cell (highly expressed) [Homo sapiens]; T-lymphocyte (highly expressed in CD8+ T cells) [Homo sapiens]
Post-translational modification: glycoprotein [Homo sapiens]; proteolytic modification (first expressed as an inactive proenzyme) [Homo sapiens]
Variants: R226G (replacing Arg-226 by a glycine yields an enzyme with chymase-like activity cleaving like cathepsin G after Phe) [Mus musculus, Homo sapiens]
Subunits: monomer (1 * 25000 Da) [Homo sapiens]
Molecular weight: 25000 Da (1 * 25000 Da) [Homo sapiens]
Cloning: expressed in bacteria and eukaryotic cells. The large scale production of recombinant GzmB in bacteria may necessitate refolding, but this is easily achieved in optimized detergent-free refolding buffers [Homo sapiens]
Application: medicine (modified versions of GzmB with lower isoelectric points can be utilized without loss of apoptosis-inducing potential but fewer side activities) [Homo sapiens]; medicine (since GzmB is very effective in killing human tumor cell lines that are resistant against cytotoxic drugs GrzmB is used as an effector domain in potential immunoconjugates) [Homo sapiens]
Names used: granzyme B [Mus musculus, Homo sapiens]; GzmB [Homo sapiens]